MNXR167932: reaction in the MetaNetX namespace

Reaction: (9Z,12Z)-octadecadienoate (MNXM1108069) + H(+) (MNXM1) + 1-octadecanoyl-sn-glycero-3-phosphocholine (MNXM734086) = 1-octadecanoyl-2-(9Z,12Z)-octadecadienoyl-sn-glycero-3-phosphocholine (MNXM32533) + H2O (WATER)
Mass and charge balanced.
Compounds:
- (9Z,12Z)-octadecadienoate (MNXM1108069; chebi:30245), C18H31O2, charge -1, SMILES CCCCC/C=C\C/C=C\CCCCCCCC(=O)[O-]
- H(+) (MNXM1; mnx:PROTON), H, charge 1, SMILES [H+]
- 1-octadecanoyl-sn-glycero-3-phosphocholine (MNXM734086; chebi:73858), C26H54NO7P, charge 0, SMILES CCCCCCCCCCCCCCCCCC(=O)OC[C@@H](O)COP(=O)([O-])OCC[N+](C)(C)C
- 1-octadecanoyl-2-(9Z,12Z)-octadecadienoyl-sn-glycero-3-phosphocholine (MNXM32533; chebi:84822), C44H84NO8P, charge 0, SMILES CCCCC/C=C\C/C=C\CCCCCCCC(=O)O[C@H](COC(=O)CCCCCCCCCCCCCCCCC)COP(=O)([O-])OCC[N+](C)(C)C
- H2O (WATER; mnx:WATER), H2O, charge 0, SMILES [H]O[H]

The same reaction in each source database:
- Rhea 41083: 1-octadecanoyl-2-(9Z,12Z)-octadecadienoyl-sn-glycero-3-phosphocholine + H2O = 1-octadecanoyl-sn-glycero-3-phosphocholine + (9Z,12Z)-octadecadienoate + H(+)
